PCDHA5
Organism: Homo sapiens
Protein name: Protocadherin alpha-5

Ligands in cell-cell communication lists:
PCDHA5 (Protocadherin alpha-5): listed by CellChatDB v2; PCDH signalling; cell-cell contact; PMID 35253643, 32694982
PCDHGB1 (Protocadherin gamma-B1): listed by NicheNet v1; predicted